MNXR168867: reaction in the MetaNetX namespace

Reaction: 2 reduced [adrenodoxin] + cholesterol + O2 = 2 oxidized [adrenodoxin] + (25R)-cholest-5-ene-3beta,26-diol + H2O
Not balanced or not checked.

The same reaction in each source database:
- Rhea 46400: 2 reduced [adrenodoxin] + cholesterol + O2 + 2 H(+) = (25R)-cholest-5-ene-3beta,26-diol + 2 oxidized [adrenodoxin] + H2O
